Pathway figure: Significant Reduction of Chenodeoxycholic Acid and Glycochenodeoxycholic Acid in the Elderly with Severe COVID-19
Paper: Significant Reduction of Chenodeoxycholic Acid and Glycochenodeoxycholic Acid in the Elderly with Severe COVID-19. Shiyang Liu, et al. Biomolecules. 2025 Jul;15(7). PMC12292118, F6
Possible Homo sapiens genes, matched automatically to the figure's text: CARD6, XIAP, TRIP6, MAPK9, MAPK8, MAPK1, TAB2, TAB3, MAP3K7, TRAF6, BIRC3, TNFAIP3, MAPK14, MAPK13, MAPK12, NOD2, HSP90AA1, NLRP1, CHUK, IKBKB, NFKBIA, NFKB1, HSP90AB1, TNF, HSP90B1, CASP5, NAIP, NLRC4, CCL2, CXCL1, CXCL2, CCL5, CCL7, CXCL8, CCL8, CCL13, NLRP3, CASP1

Caption: A schematic presentation of the treatment of CDCA, GCDCA, and INT-777 modulating the inflammatory response induced by SARS-CoV-2 in THP-1 cells through the NOD-like receptor signaling pathway
